MNXR97277: Digalatcosyldiacylglycerol 16-carbon delta4-desaturase (18:3(9Z,12Z,15Z)/16:4(4Z,7Z,10Z,13Z))

Reaction: Digalactosyldiacylglycerol (1-(9Z,12Z,15Z)-octadecatrienoyl,2-(4Z,7Z,10Z)-hexadecatrienoyl, 18:3(9Z,12Z,15Z)/16:3(4Z,7Z,10Z)) (MNXM146277) + an oxidized ferredoxin [iron-sulfur] cluster (MNXM178) + O2 (MNXM735438) + 4 NADPH (MNXM738702) = Digalactosyldiacylglycerol (1-(9Z,12Z,15Z)-octadecatrienoyl,2-(4Z,7Z,10Z,13Z)-hexadecatetraenoyl, 18:3(9Z,12Z,15Z)/16:4(4Z,7Z,10Z,13Z)) (MNXM146385) + a reduced ferredoxin [iron-sulfur] cluster (MNXM169) + 4 NADP(+) (MNXM5) + 2 H2O (WATER)
Not balanced or not checked.

The same reaction in each source database:
- BiGG DGDGD4DS1839Z12Z15Z1644Z7Z10Z13Z (Digalatcosyldiacylglycerol 16-carbon delta4-desaturase (18:3(9Z,12Z,15Z)/16:4(4Z,7Z,10Z,13Z))): Digalactosyldiacylglycerol (1-(9Z,12Z,15Z)-octadecatrienoyl,2-(4Z,7Z,10Z,13Z)-hexadecatetraenoyl, 18:3(9Z,12Z,15Z)/16:4(4Z,7Z,10Z,13Z)) + Reduced ferredoxin + 2 H2O H2O + 4 Nicotinamide adenine dinucleotide phosphate = Digalactosyldiacylglycerol (1-(9Z,12Z,15Z)-octadecatrienoyl,2-(4Z,7Z,10Z)-hexadecatrienoyl, 18:3(9Z,12Z,15Z)/16:3(4Z,7Z,10Z)) + Oxidized ferredoxin + 4 Nicotinamide adenine dinucleotide phosphate - reduced + O2 O2
- ModelSEED rxn34895 (digalatcosyldiacylglycerol 16-carbon delta4-desaturase (18:3(9Z,12Z,15Z)/16:4(4Z,7Z,10Z,13Z)); R_DGDGD4DS1839Z12Z15Z1644Z7Z10Z13Z): 4 NADPH + O2 + Oxidizedferredoxin + Digalactosyldiacylglycerol (1-(9Z,12Z,15Z)-octadecatrienoyl,2-(4Z,7Z,10Z)-hexadecatrienoyl, 18:3(9Z,12Z,15Z)/16:3(4Z,7Z,10Z)) = 2 H2O + 4 NADP + Reducedferredoxin + Digalactosyldiacylglycerol (1-(9Z,12Z,15Z)-octadecatrienoyl,2-(4Z,7Z,10Z,13Z)-hexadecatetraenoyl, 18:3(9Z,12Z,15Z)/16:4(4Z,7Z,10Z,13Z))
